acetoin:2,6-dichlorophenolindophenol oxidoreductase subunit beta
KEGG ortholog K21417
Symbol: acoB
EC: 1.1.1.-

## Functional classification
  KEGG Orthology (KO) > Not Included in Pathway or Brite > Unclassified: metabolism > Enzymes with EC numbers

## Genes in model organisms
  Bacillus subtilis subsp. subtilis 168: acoB
  Pseudomonas aeruginosa PAO1: acoB

## Cross-references
  COG: COG0022

## References
  Huang M et al. Biochemical and molecular characterization of the Bacillus subtilis acetoin catabolic pathway. J Bacteriol 181:3837-41 (1999) doi:10.1128/JB.181.12.3837-3841.1999
  Oppermann FB and Steinbuchel A. Identification and molecular characterization of the aco genes encoding the Pelobacter carbinolicus acetoin dehydrogenase enzyme system. J Bacteriol 176:469-85 (1994) PMID:8110297
  Deng WL et al. Acetoin catabolic system of Klebsiella pneumoniae CG43: sequence, expression, and organization of the aco operon. J Bacteriol 176:3527-35 (1994) PMID:8206829
  Priefert H et al. Identification and molecular characterization of the Alcaligenes eutrophus H16 aco operon genes involved in acetoin catabolism. J Bacteriol 173:4056-71 (1991) PMID:2061286
